# algP regulon

Organism: Pseudomonas aeruginosa PAO1
Source: Abasy Atlas

Repressed targets (1):
- rhlR (PA3477), transcriptional regulator RhlR: strong evidence

Regulator gene: PA5253, alginate regulatory protein AlgP
